Ozone (part 2 of 4)
Rattus norvegicus, Comparative Toxicogenomics Database, MeSH D010126

- [Air Pollutants results in increased abundance of Ozone] which results in increased expression of DUSP14L1 mRNA (PMID 37088303)
- [Ozone co-treated with Oxygen] inhibits the reaction [[Desoxycorticosterone Acetate co-treated with Sodium Chloride] results in increased expression of EDN1 mRNA] (PMID 26550192)
- [Ozone co-treated with Oxygen] inhibits the reaction [[Desoxycorticosterone Acetate co-treated with Sodium Chloride] results in increased expression of EDN1 protein] (PMID 26550192)
- [Particulate Matter co-treated with Ozone] results in increased expression of EDN1 mRNA (PMID 16081523)
- [Ozone co-treated with Oxygen] inhibits the reaction [[Desoxycorticosterone Acetate co-treated with Sodium Chloride] results in increased expression of EDNRA mRNA] (PMID 26550192)
- [Ozone co-treated with Oxygen] inhibits the reaction [[Desoxycorticosterone Acetate co-treated with Sodium Chloride] results in decreased expression of EDNRB mRNA] (PMID 26550192)
- [Ozone co-treated with Vehicle Emissions] results in increased expression of EDNRB mRNA (PMID 20980218)
- [Ozone co-treated with Chlorine] results in decreased expression of EEF2 mRNA (PMID 18636392)
- [Ozone co-treated with Chlorine] results in increased expression of EGR1 mRNA (PMID 18636392)
- [Ozone co-treated with Chlorine] results in decreased expression of EIF2S1 mRNA (PMID 18636392)
- [Ozone co-treated with Chlorine] results in decreased expression of EIF5 mRNA (PMID 18636392)
- [Air Pollutants results in increased abundance of [Particulate Matter co-treated with Ozone]] which results in decreased methylation of ERCC1 gene (PMID 36423397)
- [Air Pollutants results in increased abundance of [Particulate Matter co-treated with Ozone]] which results in increased expression of ERCC1 mRNA (PMID 36423397)
- [Air Pollutants results in increased abundance of [Particulate Matter co-treated with Ozone]] which results in increased expression of ERCC6 mRNA (PMID 36423397)
- [Ozone co-treated with Chlorine] affects the expression of F2 mRNA (PMID 18636392)
- [Ozone co-treated with Vehicle Emissions] results in increased expression of F3 mRNA (PMID 20980218)
- [Ozone co-treated with Chlorine] affects the expression of FAAH mRNA (PMID 18636392)
- [Ozone co-treated with Chlorine] affects the expression of FABP1 mRNA (PMID 18636392)
- [Ozone co-treated with Chlorine] results in increased expression of FABP2 mRNA (PMID 18636392)
- [Ozone co-treated with Chlorine] results in increased expression of FABP4 mRNA (PMID 18636392)
- [Ozone co-treated with Chlorine] results in decreased expression of FABP5 mRNA (PMID 18636392)
- [Ozone co-treated with Chlorine] results in decreased expression of FAS mRNA (PMID 18636392)
- Fish Oils inhibits the reaction [Ozone results in increased expression of FFAR4 mRNA] (PMID 29329427)
- [Ozone co-treated with Chlorine] affects the expression of FGF10 mRNA (PMID 18636392)
- [Ozone co-treated with Chlorine] affects the expression of FGF2 mRNA (PMID 18636392)
- [Air Pollutants results in increased abundance of Ozone] which results in decreased expression of FGFR4 mRNA (PMID 36412511)
- [Ozone co-treated with Chlorine] affects the expression of FGR mRNA (PMID 18636392)
- [Air Pollutants results in increased abundance of Ozone] which results in increased expression of FKBP5 mRNA (PMID 37047376)
- IFNG protein inhibits the reaction [Ozone results in increased expression of FN1 protein] (PMID 8086166)
- IL10 protein inhibits the reaction [Ozone results in increased expression of FN1 mRNA] (PMID 10593593)
- IL10 protein inhibits the reaction [Ozone results in increased expression of FN1 protein] (PMID 10593593)
- Lipopolysaccharides inhibits the reaction [Ozone results in increased expression of FN1 protein] (PMID 8086166)
- [[Air Pollutants results in increased abundance of Ozone] which co-treated with Metyrapone] results in increased expression of FOS mRNA (PMID 37088303)
- [Air Pollutants results in increased abundance of Ozone] which results in decreased expression of FOS mRNA (PMID 37088303)
- [Ozone co-treated with Chlorine] affects the expression of FOS mRNA (PMID 18636392)
- [Ozone co-treated with Chlorine] results in decreased expression of FOSL1 mRNA (PMID 18636392)
- [Air Pollutants results in increased abundance of Ozone] which results in increased phosphorylation of FOXO1A protein (PMID 24967006)
- [Air Pollutants results in increased abundance of Ozone] which results in increased phosphorylation of FOXO3A protein (PMID 24967006)
- [Ovalbumin co-treated with Ozone] results in decreased expression of FOXP3 mRNA (PMID 24064130)
- [Air Pollutants results in increased abundance of Ozone] which results in decreased expression of G6PC1 mRNA (PMID 36412511)
- [Ozone co-treated with Chlorine] results in increased expression of GABBR1 mRNA (PMID 18636392)
- [Ozone co-treated with Chlorine] results in increased expression of GALR1 mRNA (PMID 18636392)
- [Air Pollutants results in increased abundance of Ozone] which results in decreased expression of GAPDH mRNA (PMID 37088303)
- [Ozone co-treated with Chlorine] results in decreased expression of GAPDH mRNA (PMID 18636392)
- [Ozone co-treated with Chlorine] affects the expression of GCGR mRNA (PMID 18636392)
- [Ozone co-treated with Chlorine] results in decreased expression of GCLM mRNA (PMID 18636392)
- [Ozone co-treated with Chlorine] results in decreased expression of GDI1 mRNA (PMID 18636392)
- [Ozone co-treated with Chlorine] results in decreased expression of GDI2 mRNA (PMID 18636392)
- [Ozone co-treated with Chlorine] affects the expression of GHR mRNA (PMID 18636392)
- [Ozone co-treated with Chlorine] affects the expression of GIPR mRNA (PMID 18636392)
- [Ozone co-treated with Chlorine] results in decreased expression of GMFB mRNA (PMID 18636392)
- [Ozone co-treated with Chlorine] results in decreased expression of GNAI1 mRNA (PMID 18636392)
- [Ozone co-treated with Chlorine] results in decreased expression of GNAI2 mRNA (PMID 18636392)
- [Ozone co-treated with Chlorine] affects the expression of GNAO1 mRNA (PMID 18636392)
- [Ozone co-treated with Chlorine] results in decreased expression of GNAS mRNA (PMID 18636392)
- [Ozone co-treated with Chlorine] results in increased expression of GNAZ mRNA (PMID 18636392)
- [Ozone co-treated with Chlorine] results in decreased expression of GNB1 mRNA (PMID 18636392)
- [Air Pollutants results in increased abundance of Ozone] which results in increased expression of GPD1 mRNA (PMID 37088303)
- [Air Pollutants results in increased abundance of Ozone] which results in decreased expression of GPM6A mRNA (PMID 37871705)
- [Ozone co-treated with Cholesterol, Dietary] results in increased activity of GPT protein (PMID 33524448)
- [Ozone co-treated with Chlorine] affects the expression of GPX3 mRNA (PMID 18636392)
- [Ozone co-treated with Chlorine] affects the expression of GPX5 mRNA (PMID 18636392)
- [Ozone co-treated with Chlorine] results in increased expression of GRK3 mRNA (PMID 18636392)
- Ozone results in increased expression of and results in increased cleavage of GSDMD protein (PMID 33383130)
- [Air Pollutants results in increased abundance of Ozone] which results in increased phosphorylation of GSK3A protein (PMID 37088303)
- [Air Pollutants results in increased abundance of Ozone] which results in increased expression of GSK3B mRNA (PMID 34790285)
- [Air Pollutants results in increased abundance of Ozone] which results in increased phosphorylation of GSK3B protein (PMID 34790285, 37088303)
- [Coconut Oil co-treated with Ozone] results in decreased expression of GSK3B mRNA (PMID 33217375)
- [Ozone co-treated with Chlorine] affects the expression of GSR mRNA (PMID 18636392)
- [Air Pollutants results in increased abundance of Ozone] which results in increased expression of GSS mRNA (PMID 37047376)
- [Ozone co-treated with Chlorine] results in decreased expression of GSS mRNA (PMID 18636392)
- [Ozone co-treated with Chlorine] affects the expression of GSTA4 mRNA (PMID 18636392)
- [Ozone co-treated with Chlorine] affects the expression of GSTK1 mRNA (PMID 18636392)
- [Ozone co-treated with Chlorine] affects the expression of GSTM2 mRNA (PMID 18636392)
- [Ozone co-treated with Chlorine] results in decreased expression of GSTP2 mRNA (PMID 18636392)
- [Ozone co-treated with Chlorine] results in increased expression of GSTT2 mRNA (PMID 18636392)
- [Ozone co-treated with Chlorine] affects the expression of GUCY2D mRNA (PMID 18636392)
- [Air Pollutants results in increased abundance of [Particulate Matter co-treated with Ozone]] which results in increased expression of H2AX protein (PMID 36423397)
- [Air Pollutants results in increased abundance of Ozone] which results in increased expression of HAMP mRNA (PMID 33317425)
- Ozone inhibits the reaction [sodium arsenite results in increased expression of HAVCR1 mRNA] (PMID 36437433)
- Insulin promotes the reaction [Ozone inhibits the reaction [Streptozocin results in increased expression of HIF1A mRNA]] (PMID 26614261)
- Ozone inhibits the reaction [Streptozocin results in increased expression of HIF1A mRNA] (PMID 26614261)
- Metyrapone inhibits the reaction [Ozone results in increased expression of HIF3A mRNA] (PMID 27037194)
- [Ozone co-treated with Particulate Matter] results in increased expression of HIF3A mRNA (PMID 23805001)
- [Air Pollutants results in increased abundance of Ozone] which affects the expression of HK2 mRNA (PMID 37088303)
- [[Air Pollutants results in increased abundance of Ozone] which co-treated with Metyrapone] results in increased expression of HK2 mRNA (PMID 37088303)
- [Ozone co-treated with Vehicle Emissions] results in increased expression of HMGB1 mRNA (PMID 20980218)
- Ozone inhibits the reaction [Fish Oils results in increased expression of HMGCS1 mRNA] (PMID 33217375)
- [Ozone co-treated with Chlorine] affects the expression of HMGCS2 mRNA (PMID 18636392)
- [Air Pollutants results in increased abundance of [Particulate Matter co-treated with Ozone]] which results in increased expression of HMOX1 mRNA (PMID 36423397)
- Metyrapone inhibits the reaction [Ozone results in increased expression of HMOX1 mRNA] (PMID 27037194)
- [Air Pollutants results in increased abundance of Ozone] which results in decreased expression of HNF4A mRNA (PMID 36412511)
- [Ozone co-treated with Fructose] results in decreased expression of HOXC9 mRNA (PMID 23968387)
- [Particulate Matter co-treated with Ozone co-treated with Fructose] results in decreased expression of HOXC9 mRNA (PMID 23968387)
- [Particulate Matter co-treated with Ozone] results in decreased expression of HOXC9 mRNA (PMID 23968387)
- [Air Pollutants results in increased abundance of Ozone] which results in increased expression of HP mRNA (PMID 33317425)
- [Ozone co-treated with Chlorine] results in increased expression of HPCAL4 mRNA (PMID 18636392)
- [Ozone co-treated with Chlorine] affects the expression of HPRT1 mRNA (PMID 18636392)
- [Ozone co-treated with Chlorine] results in decreased expression of HRAS mRNA (PMID 18636392)
- [Ozone co-treated with Chlorine] affects the expression of HSD3B mRNA (PMID 18636392)
- [Ozone co-treated with Chlorine] affects the expression of HSD3B1 mRNA (PMID 18636392)
- [Ozone co-treated with Chlorine] results in decreased expression of HSPA5 mRNA (PMID 18636392)
- [Ozone co-treated with Chlorine] results in decreased expression of HSPD1 mRNA (PMID 18636392)
- [Ozone co-treated with Chlorine] results in increased expression of HTR1F mRNA (PMID 18636392)
- [[Air Pollutants results in increased abundance of Ozone] which co-treated with Dietary Fats] results in increased expression of HTR2B mRNA (PMID 36412511)
- [Ozone co-treated with Chlorine] results in increased expression of HTR6 mRNA (PMID 18636392)
- [Ozone co-treated with Chlorine] affects the expression of HTT mRNA (PMID 18636392)
- [Particulate Matter co-treated with Ozone] results in increased expression of ICAM1 mRNA (PMID 24136897)
- [Ozone co-treated with Chlorine] affects the expression of ID2 mRNA (PMID 18636392)
- [Ozone co-treated with Chlorine] affects the expression of IFNG mRNA (PMID 18636392)
- Ozone promotes the reaction [IFNG protein results in increased abundance of Nitric Oxide] (PMID 7519435)
- Ozone promotes the reaction [IFNG protein results in increased expression of NOS2 mRNA] (PMID 7519435)
- Ozone promotes the reaction [IFNG protein results in increased expression of NOS2 protein] (PMID 7519435)
- Ozone promotes the reaction [[IFNG protein results in increased expression of NOS2 protein] which results in increased abundance of Nitric Oxide] (PMID 7519435)
- Ozone promotes the reaction [Ovalbumin results in decreased expression of IFNG protein] (PMID 24064130)
- Ozone results in decreased expression of and results in decreased secretion of IFNG protein (PMID 29329427)
- [Ozone co-treated with Chlorine] results in increased expression of IGFALS mRNA (PMID 18636392)
- [[Air Pollutants results in increased abundance of Ozone] which co-treated with Metyrapone] results in increased expression of IGFBP1 mRNA (PMID 37088303)
- [Air Pollutants results in increased abundance of Ozone] which results in increased expression of IGFBP1 mRNA (PMID 37088303)
- [Fructose co-treated with Ozone co-treated with Particulate Matter] results in decreased expression of IGFBP3 mRNA (PMID 23968387)
- [Fructose co-treated with Ozone] results in decreased expression of IGFBP3 mRNA (PMID 23968387)
- [Ozone co-treated with Chlorine] affects the expression of IGFBP3 mRNA (PMID 18636392)
- [Particulate Matter co-treated with Ozone] results in decreased expression of IGFBP3 mRNA (PMID 23968387)
- [Air Pollutants results in increased abundance of Ozone] which results in decreased expression of IGFBP6 mRNA (PMID 37871705)
- [Air Pollutants results in increased abundance of Ozone] which affects the expression of IL10 protein (PMID 34790285)
- [Air Pollutants results in increased abundance of Ozone] which results in increased expression of IL10 mRNA (PMID 34790285)
- Fructose affects the reaction [Ozone results in decreased expression of IL10 mRNA] (PMID 23968387)
- [Fructose co-treated with Ozone co-treated with Particulate Matter] results in decreased expression of IL10 mRNA (PMID 23968387)
- Metyrapone inhibits the reaction [Ozone results in increased expression of IL10 protein] (PMID 27037194)
- [Particulate Matter co-treated with Ozone] results in decreased expression of IL10 mRNA (PMID 23968387)
- TNF protein promotes the reaction [Ozone results in increased expression of IL10 mRNA] (PMID 12377989)
- [Air Pollutants results in increased abundance of Ozone] which results in increased expression of IL17A mRNA (PMID 34790285)
- [Air Pollutants results in increased abundance of Ozone] which results in increased expression of IL17A protein (PMID 34790285)
- Metyrapone inhibits the reaction [Ozone results in increased expression of IL17A protein] (PMID 27037194)
- [Ozone co-treated with Chlorine] results in decreased expression of IL18 mRNA (PMID 18636392)
- TNF protein promotes the reaction [Ozone results in increased expression of IL1A mRNA] (PMID 12377989)
- [Air Pollutants results in increased abundance of Ozone] which results in increased expression of IL1B mRNA (PMID 34790285)
- [Air Pollutants results in increased abundance of Ozone] which results in increased expression of IL1B protein (PMID 34790285)
- [Air Pollutants results in increased abundance of [Particulate Matter co-treated with Ozone]] which results in increased expression of IL1B mRNA (PMID 36423397)
- [Coconut Oil co-treated with Ozone] results in increased expression of IL1B mRNA (PMID 33217375)
- [Ozone co-treated with Chlorine] results in increased expression of IL1B mRNA (PMID 18636392)
- [Ozone co-treated with Nitrogen Dioxide] results in increased expression of IL1B protein (PMID 10986008)
- [Ozone co-treated with Peptidoglycan co-treated with Polysaccharides] results in decreased expression of IL1B mRNA (PMID 23911887)
- Ozone inhibits the reaction [Chloral Hydrate results in increased expression of IL1B mRNA] (PMID 15207037)
- Ozone inhibits the reaction [Ketamine results in increased expression of IL1B mRNA] (PMID 15207037)
- Ozone promotes the reaction [IL1B protein results in increased abundance of Nitric Oxide] (PMID 7519435)
- Ozone promotes the reaction [IL1B protein results in increased expression of NOS2 mRNA] (PMID 7519435)
- Ozone promotes the reaction [IL1B protein results in increased expression of NOS2 protein] (PMID 7519435)
- Ozone promotes the reaction [[IL1B protein results in increased expression of NOS2 protein] which results in increased abundance of Nitric Oxide] (PMID 7519435)
- Ozone promotes the reaction [Pentobarbital results in increased expression of IL1B mRNA] (PMID 15207037)
- Ozone promotes the reaction [[Tazobactam co-treated with Piperacillin] results in increased expression of IL1B mRNA] (PMID 16369182)
- Ozone promotes the reaction [Urethane results in decreased expression of IL1B mRNA] (PMID 15207037)
- Ozone results in decreased expression of and results in decreased secretion of IL1B protein (PMID 29329427)
- [tribromoethanol co-treated with Ozone] results in decreased expression of IL1B mRNA (PMID 15207037)
- [Ozone co-treated with Chlorine] results in decreased expression of IL1RL1 mRNA (PMID 18636392)
- [Air Pollutants results in increased abundance of [Particulate Matter co-treated with Ozone]] which results in increased expression of IL4 mRNA (PMID 36423397)
- Ozone promotes the reaction [Ovalbumin results in increased expression of IL4 protein] (PMID 24064130)
- Fish Oils promotes the reaction [Ozone results in increased expression of and results in increased secretion of IL6 protein] (PMID 29329427)
- Metyrapone inhibits the reaction [Ozone results in increased expression of IL6 mRNA] (PMID 27037194)
- Metyrapone inhibits the reaction [Ozone results in increased expression of IL6 protein] (PMID 27037194)
- [Ozone co-treated with Nitrogen Dioxide] results in increased expression of IL6 protein (PMID 10986008)
- [Ozone co-treated with Particulate Matter] results in increased expression of IL6 mRNA (PMID 23805001)
- Ozone results in increased expression of and results in increased secretion of IL6 protein (PMID 29329427)
- [Particulate Matter co-treated with Ozone] results in increased expression of IL6 protein (PMID 24136897)
- Propranolol inhibits the reaction [Ozone results in increased expression of IL6 mRNA] (PMID 29247675)
- Propranolol inhibits the reaction [Ozone results in increased expression of IL6 protein] (PMID 29247675)
- TNF protein promotes the reaction [Ozone results in increased expression of IL6 mRNA] (PMID 12377989)
- [Ozone co-treated with Chlorine] results in increased expression of INHBA mRNA (PMID 18636392)
- Ozone inhibits the reaction [Cholesterol, Dietary results in increased expression of INS1 protein] (PMID 33524448)
- [Air Pollutants results in increased abundance of Ozone] which results in decreased expression of INSR mRNA (PMID 36412511)
- [Ozone co-treated with Chlorine] results in increased expression of INSRR mRNA (PMID 18636392)
- [[Air Pollutants results in increased abundance of Ozone] which co-treated with Metyrapone] results in increased phosphorylation of IRS1 protein (PMID 37088303)
- [Air Pollutants results in increased abundance of Ozone] which results in decreased expression of IRS1 mRNA (PMID 36412511, 37088303)
- [Air Pollutants results in increased abundance of Ozone] which results in increased phosphorylation of IRS1 protein (PMID 37088303)
- Coconut Oil promotes the reaction [Ozone results in decreased expression of IRS1 mRNA] (PMID 33217375)
- [Air Pollutants results in increased abundance of Ozone] which results in decreased expression of IRS2 mRNA (PMID 36412511, 37088303)
- [Ozone co-treated with Chlorine] results in decreased expression of ITGA1 mRNA (PMID 18636392)
- [Air Pollutants results in increased abundance of Ozone] which results in decreased expression of ITGAM mRNA (PMID 37047376)
- [Ozone co-treated with Chlorine] results in decreased expression of ITGB1 mRNA (PMID 18636392)
- ITGB2 protein results in increased susceptibility to Ozone (PMID 8600936)
- [ITGB2 protein results in increased susceptibility to Ozone] which results in increased abundance of Nitric Oxide (PMID 8600936)
- [Air Pollutants results in increased abundance of Ozone] which results in decreased expression of ITGB4 mRNA (PMID 20510671)
- [Air Pollutants results in increased abundance of Ozone] which results in decreased expression of ITGB4 protein (PMID 20510671)
- [Air Pollutants results in increased abundance of Ozone] which results in decreased expression of ITGBL1 mRNA (PMID 37871705)
- [Ozone co-treated with Chlorine] results in increased expression of ITPR3 mRNA (PMID 18636392)
- [[Air Pollutants results in increased abundance of Ozone] which co-treated with Metyrapone] affects the expression of JUN mRNA (PMID 37088303)
- [Ozone co-treated with Chlorine] affects the expression of JUN mRNA (PMID 18636392)
- [Ozone co-treated with Chlorine] results in decreased expression of JUP mRNA (PMID 18636392)
- [Ozone co-treated with Chlorine] affects the expression of KCNA4 mRNA (PMID 18636392)
- [Ozone co-treated with Chlorine] affects the expression of KCNB1 mRNA (PMID 18636392)
- [Ozone co-treated with Chlorine] results in increased expression of KCND2 mRNA (PMID 18636392)
- [Ozone co-treated with Chlorine] results in decreased expression of KCNJ4 mRNA (PMID 18636392)
- [Ozone co-treated with Chlorine] affects the expression of KCNJ5 mRNA (PMID 18636392)
- [Ozone co-treated with Chlorine] affects the expression of KCNJ8 mRNA (PMID 18636392)
- [Ozone co-treated with Chlorine] results in increased expression of KLKB1 mRNA (PMID 18636392)
- [[Air Pollutants results in increased abundance of Ozone] which co-treated with Metyrapone] results in increased expression of KRAS mRNA (PMID 37088303)
- [Air Pollutants results in increased abundance of Ozone] which results in increased expression of KRAS mRNA (PMID 37088303)
- [Ozone co-treated with Chlorine] results in decreased expression of KRAS mRNA (PMID 18636392)
- [Ozone co-treated with Chlorine] affects the expression of LCAT mRNA (PMID 18636392)
- Fish Oils inhibits the reaction [Ozone results in increased expression of LDLR mRNA] (PMID 29329427)
- [[Air Pollutants results in increased abundance of Ozone] which co-treated with Metyrapone] results in increased expression of LEP mRNA (PMID 37088303)
- [Air Pollutants results in increased abundance of Ozone] which results in increased expression of LEP mRNA (PMID 37088303)
- [Ozone co-treated with Cholesterol, Dietary] results in decreased expression of LEP protein (PMID 33524448)
- [Ozone co-treated with Fructose] results in increased expression of LEP mRNA (PMID 23968387)
- Ozone promotes the reaction [Coconut Oil results in increased expression of LEP protein] (PMID 33217375)
- Ozone promotes the reaction [Fish Oils results in increased expression of LEP protein] (PMID 33217375)
- [Particulate Matter co-treated with Ozone co-treated with Fructose] results in increased expression of LEP mRNA (PMID 23968387)
- [Ozone co-treated with Chlorine] affects the expression of LIMK1 mRNA (PMID 18636392)
- [Ozone co-treated with Chlorine] results in increased expression of LIPC mRNA (PMID 18636392)
- [Fish Oils co-treated with Ozone] results in increased expression of LIPE mRNA (PMID 33217375)
- [Olive Oil co-treated with Ozone] results in increased expression of LIPE mRNA (PMID 33217375)
- [Ozone co-treated with Chlorine] results in increased expression of LIPE mRNA (PMID 18636392)
- [Ozone co-treated with Chlorine] results in increased expression of LYN mRNA (PMID 18636392)
- [Ozone co-treated with Chlorine] results in increased expression of MAL mRNA (PMID 18636392)
- [Ozone co-treated with Chlorine] results in decreased expression of MAP2K1 mRNA (PMID 18636392)
- [Ozone co-treated with Chlorine] results in decreased expression of MAPK1 mRNA (PMID 18636392)
- [Ozone co-treated with Chlorine] results in decreased expression of MAPK3 mRNA (PMID 18636392)
- [Ozone co-treated with Chlorine] results in decreased expression of MAX mRNA (PMID 18636392)
- [Ozone co-treated with Chlorine] results in increased expression of MC4R mRNA (PMID 18636392)
- [Ozone co-treated with Chlorine] results in increased expression of MCPT1 mRNA (PMID 18636392)
- [Ozone co-treated with Chlorine] results in decreased expression of MECP2 mRNA (PMID 18636392)
- [Ozone co-treated with Chlorine] results in decreased expression of MEOX2 mRNA (PMID 18636392)
- [Air Pollutants results in increased abundance of [Particulate Matter co-treated with Ozone]] which results in increased expression of MGMT mRNA (PMID 36423397)
- [Ozone co-treated with Chlorine] results in decreased expression of MGMT mRNA (PMID 18636392)
- [Ozone co-treated with Chlorine] affects the expression of MGST1 mRNA (PMID 18636392)
- [Air Pollutants results in increased abundance of [Particulate Matter co-treated with Ozone]] which results in increased expression of MIR136 mRNA (PMID 36423397)
- [Air Pollutants results in increased abundance of [Particulate Matter co-treated with Ozone]] which results in increased expression of MIR300 mRNA (PMID 36423397)
- [Air Pollutants results in increased abundance of [Particulate Matter co-treated with Ozone]] which results in increased expression of MIR3543 mRNA (PMID 36423397)
- [Air Pollutants results in increased abundance of [Particulate Matter co-treated with Ozone]] which results in increased expression of MIR370 mRNA (PMID 36423397)
- [Air Pollutants results in increased abundance of [Particulate Matter co-treated with Ozone]] which results in increased expression of MIR409 mRNA (PMID 36423397)
- [Air Pollutants results in increased abundance of [Particulate Matter co-treated with Ozone]] which results in increased expression of MIR434 mRNA (PMID 36423397)
- [Air Pollutants results in increased abundance of [Particulate Matter co-treated with Ozone]] which results in increased expression of MIR486 mRNA (PMID 36423397)
